MNXR187253: reaction in the MetaNetX namespace

Reaction: 1-hexadecanoyl-2-(9Z,12Z-octadecadienoyl)-sn-glycero-3-phosphocholine + Reduced flavin + O2 = 1-palmitoyl-2-vernoloyl-phosphatidylcholine + Flavin + H2O
Not balanced or not checked.
Compounds:
- 1-hexadecanoyl-2-(9Z,12Z-octadecadienoyl)-sn-glycero-3-phosphocholine (MNXM1107143; chebi:73002), C42H80NO8P, charge 0, SMILES CCCCC/C=C\C/C=C\CCCCCCCC(=O)O[C@H](COC(=O)CCCCCCCCCCCCCCC)COP(=O)([O-])OCC[N+](C)(C)C
- Reduced flavin (MNXM728242; seedM:cpd21035), C12H11N4O2*, charge 0, SMILES [*]N1C2=CC(C)=C(C)C=C2NC2C(=O)NC(=O)N=C21
- O2 (MNXM735438; chebi:15379), O2, charge 0, SMILES O=O
- 1-palmitoyl-2-vernoloyl-phosphatidylcholine (MNXM13935; metacycM:CPD-12644), C42H80NO9P, charge 0, SMILES CCCCCCCCCCCCCCCC(=O)OC[C@H](COP(=O)([O-])OCC[N+](C)(C)C)OC(=O)CCCCCCC/C=C\CC1OC1CCCCC
- Flavin (MNXM729101; seedM:cpd11630), C12H9N4O2*, charge 0, SMILES [*]N1C2=CC(C)=C(C)C=C2N=C2C(=O)NC(=O)N=C21
- H2O (WATER; mnx:WATER), H2O, charge 0, SMILES [H]O[H]

The same reaction in each source database:
- ModelSEED rxn47069: O2 + Reduced flavin + 1-16:0-2-18:2-phosphatidylcholine = H2O + H+ + Flavin + 1-palmitoyl-2-vernoloyl-phosphatidylcholine
